EC 3.5.1.76: arylalkyl acylamidase

Other names: aralkyl acylamidase
Class: Hydrolases (EC 3.-.-.-) > Acting on carbon-nitrogen bonds, other than peptide bonds (EC 3.5.-.-) > In linear amides (EC 3.5.1.-)
Reaction catalysed:
- an N-acetylarylalkylamine + H2O = an aralkylamine + acetate
Rhea reactions: an N-acetylarylalkylamine + H2O = an aralkylamine + acetate (RHEA:10352); N-(2-phenylethyl)acetamide + H2O = 2-phenylethylamine + acetate (RHEA:23952)
Comments:
- Strict specificity for N-acetyl arylalkylamines, including N-acetyl-2-phenylethylamine, N-acetyl-3-phenylpropylamine, N-acetyldopamine, N-acetyl-serotonin and melatonin.
- It also accepts arylalkyl acetates but not acetanilide derivatives, which are common substrates of EC 3.5.1.13.

Swiss-Prot proteins (6 in 6 organisms):
- Bos taurus (Bovine): AADAC (Q0P5B7)
- Homo sapiens (Human): AADAC (P22760)
- Mus musculus (Mouse): Aadac (Q99PG0)
- Oryctolagus cuniculus (Rabbit): AADAC (Q7M370)
- Pseudomonas putida (Arthrobacter siderocapsulatus): P35902
- Rattus norvegicus (Rat): Aadac (Q9QZH8)
